Model illustrating the Ras→SAF-1/MAZ→VEGF signaling network axis
Induction of Ras by SAF-1/MAZ through a feed-forward loop promotes angiogenesis in breast cancer. Alpana Ray, et al. Cancer Med. 2015 Feb;4(2):224-234. PMC4329006, Figure 6

Model illustrating the Ras→SAF-1/MAZ→VEGF signaling network axis. Ras activates SAF-1/MAZ by Raf-MEK-ERK-MAPK pathway of phosphorylation. Activated SAF-1/MAZ promotes Ras expression by transcriptional induction of ras gene. The cyclical feed-forward regulation of SAF-1/MAZ and Ras promotes angiogenesis by promoting VEGF expression ,. SAF-1, serum amyloid A activating factor 1; VEGF, vascular endothelial growth factor.
